Phosphatidylcholine metabolism

Organism: Theileria annulata Ankara
Source: Library of Apicomplexan Metabolic Pathways (LAMP)

Enzymes:
- Choline kinase; EC Number: 2.7.1.32; Gene id: TA06525
- Choline kinase; EC Number: 2.7.1.32; Gene id: TA14375
- Choline kinase; EC Number: 2.7.1.32; Gene id: TA14380
- Choline kinase; EC Number: 2.7.1.32; Gene id: TA14385
- Choline kinase; EC Number: 2.7.1.32; Gene id: TA14390
- Choline kinase; EC Number: 2.7.1.32; Gene id: TA14405
- Choline kinase; EC Number: 2.7.1.32; Gene id: TA14410
- Choline kinase; EC Number: 2.7.1.32; Gene id: TA14415
- Choline kinase; EC Number: 2.7.1.32; Gene id: TA20330
- Choline-phosphate cytidylyltransferase; EC Number: 2.7.7.15; Gene id: TA15365
- Diacylglycerol choline phosphotransferase; EC Number: 2.7.8.2; Gene id: TA09530
- Phospholipase A2; EC Number: 3.1.1.4; Gene id: TA11025
- Phospholipase A2; EC Number: 3.1.1.4; Gene id: TA17010
- Phospholipase A2; EC Number: 3.1.1.4; Gene id: TA18220
- Lysohospholipase; EC Number: 3.1.1.5; Gene id: TA02875
- Lysohospholipase; EC Number: 3.1.1.5; Gene id: TA03315
- Lysohospholipase; EC Number: 3.1.1.5; Gene id: TA09615
- Lysohospholipase; EC Number: 3.1.1.5; Gene id: TA17285
- Lysohospholipase; EC Number: 3.1.1.5; Gene id: TA18005
- Phospholipase C; EC Number: 3.1.4.3; Gene id: TA06965
- Glycerophosphodiester phosphodiesterase; EC Number: 3.1.4.46; Gene id: TA02915
- SEC14; EC Number: none; Gene id: TA05300
- SEC14; EC Number: none; Gene id: TA08980
- SEC14; EC Number: none; Gene id: TA10965
- SEC14; EC Number: none; Gene id: TA15075

Phospholipids are crucial components of the cell membrane bilayers. Most of these phospholipids are composed of a diglyceride (diacylglycerol) moiety, a phosphate group and a simple organic molecule such as choline, serine or ethanolamine. The anionic phosphate group and polar groups such as choline forms the hydrophilic head and the fatty acid chains in diacylglycerol forms the hydrophobic tails in the membrane bilayer. A phospholipid with choline as simple organic molecule is phosphatidylcholine and it is also known as lecithin.
The apicomplexan parasites, Plasmodium falciparum and Toxoplasma gondii can de novo synthesise phospholipids such as phosphatidylcholine and phosphatidylethanolamine from choline and ethanolamine respectively [1, 2]. The analysis of the Piroplasma genomes showed that they can also de novo synthesise phosphatidylcholine from choline. They also possess the enzymes which catalyse the metabolism of the phospholipids. In contrast to T. gondii phosphatidylcholine metabolism pathway, Cryptosporidium and Piroplasma species do not possess the abilities to synthesise choline phosphate from O-phosphoethanolamine and betaine from choline. Unlike other apicomplexans incuding Babesia species, Theileria genomes have high copy numbers of choline kinase (8 copies in Theileria parva and 9 copies in Theileria annulata). Over expression of choline kinase in transformed cancer cell lines and the reversible blockage of cell proliferation with choline kinase inhibition [3] may suggest a role for choline kinase in pathogenesis of Theileria infection.
The bisthiozolium drug T16 was shown to selectively inhibit the de novo phosphatidylcholine biosynthesis pathway. It showed antibabesial activity with Babesia divergens and Babesia canis and antimalarial activity with P. falciparum [4]. This suggests that choline biosynthesis is a potential drug target not only for malaria, but also for Piroplasma infections.

Sources and fates of metabolites:
- substrate Choline, from Host
- substrate 1,2-Diacylglycerol, from Phosphatidylethanolamine metabolism
- product sn-glycerol-3P, used in Phosphatidylethanolamine metabolism
